Conceptual representation of model complexity by type
Microalgae and cyanobacteria modeling in water resource recovery facilities: A critical review. Brian D. Shoener, et al. Water Res X. 2019 Feb 1;2:100024. PMC6549905, F7

Conceptual representation of model complexity by type. Empirical models convert substrate to biomass through the use of yield coefficients. Lumped pathway models use simplified metabolic reactions to simulate growth. Metabolic flux models track individual metabolites as they are consumed and converted in the cell. Numbers in parentheses are manuscripts that included this process. Specific citations can be found in Listing S1 of the SI.

Automatic matches of the figure's words to Homo sapiens gene names (unchecked): PAEP
